Text mining of the figure suggests these Homo sapiens genes: PLIN1, CSF2, LAMC2, AQP4, APP, SUCLA2

Caption: Schematic diagram of the brain glymphatic system (Aß clearance pathway)
Paper: Rethinking cervical deep lymphovenous anastomosis in Alzheimer’s disease: problems and prospects. Gaiqing Wang, et al. Front Aging Neurosci. 2026 Feb 27;18(NA). PMC12982382, F1
Pathway figure: Rethinking cervical deep lymphovenous anastomosis in Alzheimer’s disease: problems and prospects
